Possible Homo sapiens genes, matched automatically to the figure's text: TGFB3, TGFB1, MYC, TGFB2, IL6, RPTOR, MTOR

Caption: Tumor epithelium promotes the downregulation of p62 in stromal fibroblasts leading to reduced mTORC1 activity and c-Myc expression, which results in impaired metabolic detoxification and the subsequent release of ROS and IL-6. An autocrine pathway promotes TGFβ and the induction of CAF phenotype that further increases epithelial invasion and tumorigenesis.
Paper: Metabolic reprogramming of stromal fibroblasts through p62-mTORC1 signaling promotes inflammation and tumorigenesis. Tania Valencia, et al. Cancer Cell. ;26(1):121-135. PMC4101061, F8
Pathway figure: Metabolic reprogramming of stromal fibroblasts through p62-mTORC1 signaling promotes inflammation and tumorigenesis
